Reaction: Na(+) (MNXM27) [side 1] + L-homoserine (MNXM353) [side 2] + L-tyrosine (MNXM76) [side 1] = Na(+) (MNXM27) [side 2] + L-homoserine (MNXM353) [side 1] + L-tyrosine (MNXM76) [side 2]
Mass and charge balanced. Transport between compartments.
Compounds:
- Na(+) (MNXM27; chebi:29101), Na, charge 1, SMILES [Na+]
- L-homoserine (MNXM353; chebi:57476), C4H9NO3, charge 0, SMILES [NH3+][C@@H](CCO)C(=O)[O-]
- L-tyrosine (MNXM76; chebi:58315), C9H11NO3, charge 0, SMILES [NH3+][C@@H](CC1=CC=C(O)C=C1)C(=O)[O-]

The same reaction in each source database:
- BiGG: Sodium [cytosol] + L-Tyrosine [cytosol] + L-Homoserine [extracellular] = L-Homoserine [cytosol] + Sodium [extracellular] + L-Tyrosine [extracellular]
- VMH: Sodium [extracellular] + L-homoserine [cytosol] + L-tyrosine [extracellular] => Sodium [cytosol] + L-homoserine [extracellular] + L-tyrosine [cytosol]

Names: Y+LAT2 Utilized transport

Source identifiers: BiGG r1790, VMH r1790
MetaNetX MNXR105717
